Type: protein
Organism: Homo sapiens

Targets:
- [this protein] up-regulates the quantity of AMP (small molecule) by chemical modification. PMID 16429158
- [this protein] up-regulates the quantity of Tyr-tRNA(Tyr) (small molecule) by chemical modification. PMID 16429158
- [this protein] up-regulates the quantity of alpha-aminoacyl-tRNA (small molecule) by chemical modification. PMID 14660560
- [this protein] up-regulates the quantity of diphosphate(3-) (small molecule) by chemical modification. PMID 16429158
- [this protein] down-regulates the quantity of ATP(4-) (small molecule) by chemical modification. PMID 16429158
- [this protein] down-regulates the quantity of tRNA(Tyr) (small molecule) by chemical modification. PMID 16429158
- [this protein] down-regulates the quantity of tyrosine (small molecule) by chemical modification. PMID 16429158

Regulator: YARS1
Identifier: P54577
Protein name: Tyrosine--tRNA ligase, cytoplasmic